One subsystem of iYL1228, a genome-scale metabolic model of Klebsiella pneumoniae subsp. pneumoniae MGH 78578: 10 reactions and 12 genes.

1. Glucose 6-phosphate dehydrogenase, EC 1.1.1.363, 1.1.1.49
   D-Glucose 6-phosphate + NADP+ <=> 6-phospho-D-glucono-1,5-lactone + H+ + NADPH  (cytosol)
   Genes: zwf [KPN_02367]

2. 6-phosphogluconolactonase, EC 3.1.1.31
   6-phospho-D-glucono-1,5-lactone + H2O => 6-Phospho-D-gluconate + H+  (cytosol)
   Genes: ybhE [KPN_00781]

3. 6-phosphogluconate dehydratase, EC 4.2.1.12
   6-Phospho-D-gluconate => 2-Dehydro-3-deoxy-D-gluconate 6-phosphate + H2O  (cytosol)
   Genes: edd [KPN_02366]

4. 2-dehydro-3-deoxy-phosphogluconate aldolase, EC 4.1.2.14, 4.1.2.55
   2-Dehydro-3-deoxy-D-gluconate 6-phosphate => Glyceraldehyde 3-phosphate + Pyruvate  (cytosol)
   Genes: eda [KPN_02365]

5. Transaldolase, EC 2.2.1.2
   Glyceraldehyde 3-phosphate + Sedoheptulose 7-phosphate <=> D-Erythrose 4-phosphate + D-Fructose 6-phosphate  (cytosol)
   Genes: talA [KPN_01126] or talA [KPN_02798] or talB [KPN_00008]

6. Transketolase, EC 2.2.1.1
   D-Erythrose 4-phosphate + D-Xylulose 5-phosphate <=> D-Fructose 6-phosphate + Glyceraldehyde 3-phosphate  (cytosol)
   Genes: tktB [KPN_02799] or tktA [KPN_01127] or tktA [KPN_03357]

7. Transketolase, EC 2.2.1.1
   Alpha-D-Ribose 5-phosphate + D-Xylulose 5-phosphate <=> Glyceraldehyde 3-phosphate + Sedoheptulose 7-phosphate  (cytosol)
   Genes: tktA [KPN_01127] or tktA [KPN_03357] or tktB [KPN_02799]

8. Phosphogluconate dehydrogenase, EC 1.1.1.44, 1.1.1.351
   6-Phospho-D-gluconate + NADP+ => CO2 + NADPH + D-Ribulose 5-phosphate  (cytosol)
   Genes: gnd [KPN_02499]

9. Ribulose 5-phosphate 3-epimerase, EC 5.1.3.1
   D-Ribulose 5-phosphate <=> D-Xylulose 5-phosphate  (cytosol)
   Genes: rpe [KPN_03757]

10. Ribose-5-phosphate isomerase, EC 5.3.1.6
   Alpha-D-Ribose 5-phosphate <=> D-Ribulose 5-phosphate  (cytosol)
   Genes: KPN_01125 or rpiA [KPN_03349]

Genes: eda, edd, zwf, gnd, ybhE, rpe, KPN_01125, rpiA, talA, talB, tktA, tktB

Subsystem: Pentose Phosphate Pathway